Organism: Homo sapiens
Location: Endoplasmic reticulum membrane; Single-pass membrane protein; Single-pass membrane protein; Mitochondrion outer membrane
General function: Involved in 2 iron, 2 sulfur cluster binding
Specific function: Regulator of autophagy that contributes to antagonize BECN1-mediated cellular autophagy at the endoplasmic reticulum. Participates to the interaction of BCL2 with BECN1 and is required for BCL2-mediated depression of endoplasmic reticulum Ca(2+) stores during autophagy. Contributes to BIK-initiated autophagy, while it is not involved in BIK-dependent activation of caspases. Involved in life span control, probably via its function as regulator of autophagy
Domains: MitoNEET_N (PF10660), zf-CDGSH (PF09360)

Associated metabolites:
Calcium; Fe2+

Gene Ontology:
Component: organelle; membrane-bounded organelle; intracellular membrane-bounded organelle
Function: binding; metal cluster binding; iron-sulfur cluster binding; 2 iron, 2 sulfur cluster binding

References:
PMID 14702039, PMID 15489334, PMID 17974005, PMID 17846994, PMID 17376863, PMID 20010695, PMID 19580816

Protein: CDGSH iron-sulfur domain-containing protein 2 (gene CISD2, UniProt Q8N5K1, HMDBP07586, locus 4q24); also called Endoplasmic reticulum intermembrane small protein, Miner1, MitoNEET-related 1 protein, NAF-1, Nutrient-deprivation autophagy factor-1